MNXR168844: reaction in the MetaNetX namespace

Reaction: reduced [NADPH--hemoprotein reductase] + testosterone + O2 = oxidized [NADPH--hemoprotein reductase] + 6beta,17beta-dihydroxyandrost-4-en-3-one + H2O
Not balanced or not checked.
Compounds:
- reduced [NADPH--hemoprotein reductase] (MNXM1090405; rheaG:11964)
- testosterone (MNXM1363892; chebi:17347), C19H28O2, charge 0, SMILES C[C@]12CC[C@H]3[C@@H](CCC4=CC(=O)CC[C@@]43C)[C@@H]1CC[C@@H]2O
- O2 (MNXM735438; chebi:15379), O2, charge 0, SMILES O=O
- oxidized [NADPH--hemoprotein reductase] (MNXM1090406; rheaG:11965)
- 6beta,17beta-dihydroxyandrost-4-en-3-one (MNXM1107925; chebi:34477), C19H28O3, charge 0, SMILES C[C@]12CC[C@H]3[C@@H](C[C@@H](O)C4=CC(=O)CC[C@@]43C)[C@@H]1CC[C@@H]2O
- H2O (WATER; mnx:WATER), H2O, charge 0, SMILES [H]O[H]

The same reaction in each source database:
- Rhea 46296: testosterone + reduced [NADPH--hemoprotein reductase] + O2 = 6beta,17beta-dihydroxyandrost-4-en-3-one + oxidized [NADPH--hemoprotein reductase] + H2O + H(+)
